Participants:
- 1,2-diheptanoyl-sn-glycero-3-phosphocholine: CHEBI:138195; formula C22H44NO8P, charge 0; SMILES CCCCCCC(=O)OC[C@H](COP(=O)([O-])OCC[N+](C)(C)C)OC(=O)CCCCCC
- 1,2-dihexadecanoyl-sn-glycero-3-phosphocholine: CHEBI:72999; formula C40H80NO8P, charge 0; SMILES CCCCCCCCCCCCCCCC(=O)OC[C@H](COP(=O)([O-])OCC[N+](C)(C)C)OC(=O)CCCCCCCCCCCCCCC
- 1-hexadecanoyl-2-heptanoyl-sn-glycero-3-phosphocholine: CHEBI:138199; formula C31H62NO8P, charge 0; SMILES CCCCCCCCCCCCCCCC(=O)OC[C@H](COP(=O)([O-])OCC[N+](C)(C)C)OC(=O)CCCCCC
- 1-heptanoyl-2-hexadecanoyl-sn-glycero-3-phosphocholine: CHEBI:138200; formula C31H62NO8P, charge 0; SMILES CCCCCCCCCCCCCCCC(=O)O[C@H](COC(=O)CCCCCC)COP(=O)([O-])OCC[N+](C)(C)C
Reaction SMILES (left to right): CCCCCCC(=O)OC[C@H](COP(=O)([O-])OCC[N+](C)(C)C)OC(=O)CCCCCC.CCCCCCCCCCCCCCCC(=O)OC[C@H](COP(=O)([O-])OCC[N+](C)(C)C)OC(=O)CCCCCCCCCCCCCCC>>CCCCCCCCCCCCCCCC(=O)OC[C@H](COP(=O)([O-])OCC[N+](C)(C)C)OC(=O)CCCCCC.CCCCCCCCCCCCCCCC(=O)O[C@H](COC(=O)CCCCCC)COP(=O)([O-])OCC[N+](C)(C)C
Status: approved, chemically balanced.

Enzymes curated in Swiss-Prot (1 proteins, 1 organisms):
- Homo sapiens (Human): PLAAT2, Phospholipase A and acyltransferase 2 (Q9NWW9; physiological direction left-to-right; experimental; PMID:22605381)

Literature: PMID:22605381

These participants make up RHEA:54488: 1,2-diheptanoyl-sn-glycero-3-phosphocholine + 1,2-dihexadecanoyl-sn-glycero-3-phosphocholine = 1-hexadecanoyl-2-heptanoyl-sn-glycero-3-phosphocholine + 1-heptanoyl-2-hexadecanoyl-sn-glycero-3-phosphocholine
